Pathway: farnesyl diphosphate biosynthesis
Organism: Zea mays (Maize)

Class: Isoprenoid biosynthesis

Sub-pathway: farnesyl diphosphate from geranyl diphosphate and isopentenyl diphosphate
Step 1 of 1: Farnesyl pyrophosphate synthase, gene FPS, UniProt P49353, EC 2.5.1.10, 2.5.1.1
  isopentenyl diphosphate + dimethylallyl diphosphate = (2E)-geranyl diphosphate + diphosphate [RHEA:22408]
  isopentenyl diphosphate + (2E)-geranyl diphosphate = (2E,6E)-farnesyl diphosphate + diphosphate [RHEA:19361]
  Cofactors: Mg(2+)
  Location: Cytoplasm
  Function: Catalyzes the sequential condensation of isopentenyl pyrophosphate with the allylic pyrophosphates, dimethylallyl pyrophosphate, and then with the resultant geranylpyrophosphate to the ultimate product farnesyl pyrophosphate.
